SynGO synapse annotation of IL1RAPL2
GO-CAM causal activity model. Organism: Homo sapiens.
Rationale: Fig. 1e,f,g,h; overexpression of IL1RAPL2 in hippocampal neurons promotes excitatory but not inhibitory synapses formation Literal: "Similar to IL1RAPL1, IL1RAPL2 over-expression increased the dendritic spine number without affecting morphology" Fig. 2; IL1RAPL1 and IL1RAPL2 promote functional excitatory synapse formation. Literal: "IL1RAPL1 and IL1RAPL2 are able to induce synapsin I clustering in contacting axons of co-cultured neurons." 7/6/2017 Pim - The term "presynapse assembly" is allowed over "synapse assembly" because of the experiments in non-neuronal cels where expressed IL1RAPL1 is able to induce aggregation of presynaptic marker proteins. - Data in this paper does NOT sufficiently claim a role in transsynaptic signaling as show and claimed for the IL1RAPL1 paralog in additional figures.. Experimental description: 7/6/2017 Pim - Species of the over-expressed protein is not mentioned in the paper: "IL1RAPL2 cDNA was first obtained by Kristi Palmer (Amgen)" - Personal communication with the authors: "The IL1RAPL2 cDNA is from human gene"

Annotated activities:
1. activity of IL1RAPL2 [cell-based assay, confocal microscopy, over expression analysis: PMID 21926414]
   part of: regulation of presynapse assembly (occurs in glutamatergic synapse (part of hippocampal formation)) [PMID 21926414]

Gene products: IL1RAPL2